Possible Homo sapiens genes, matched automatically to the figure's text: CD1D, CSK, C2, FYN, LCK, HEAT2

Caption: The SLAMF receptors are structurally characterized by IgV and IgC2 domains within an extracellular portion and one or more ITSMs, depicted as a closed rectangle, within the cytoplasmic portion. The mostly homophilic interactions between SLAMF receptors result in their costimulatory effects on TCR/CD3 complex signaling pathway. When the SLAMF receptor is engaged by its ligand, cytoplasmic domain ITSMs with tyrosine-based motifs undergo phosphorylation, recruiting adaptors proteins, SAP or EAT-2. SAP can then recruit the Src family protein tyrosine kinase Fyn or Lck, which is important for activation via SLAM family receptors. The coupling of EAT-2 carboxyl-terminal tail to the PLC-γ SH2 domains leads to an additional activation pathway. ITSM-like motif (non-ITSM) depicted as an unfilled rectangle does not bind SAP or EAT-2. SAP is mostly expressed in T cells, while EAT-2 is primarily expressed in antigen-presenting cells.
Paper: Elotuzumab for the Treatment of Relapsed or Refractory Multiple Myeloma, with Special Reference to its Modes of Action and SLAMF7 Signaling. Masafumi Taniwaki, et al. Mediterr J Hematol Infect Dis. 2018;10(1):e2018014. PMC5841936, F2
Pathway figure: Elotuzumab for the Treatment of Relapsed or Refractory Multiple Myeloma, with Special Reference to its Modes of Action and SLAMF7 Signaling
